Pathway figure: Thyroid hormones and the potential for regulating glucose metabolism in cardiomyocytes during insulin resistance and T2DM
Paper: Thyroid hormones and the potential for regulating glucose metabolism in cardiomyocytes during insulin resistance and T2DM. Dora A. Mendez, et al. Physiol Rep. 2021 Aug;9(16):e14858. PMC8371345, F1
Automatic matches of the figure's words to Homo sapiens gene names (unchecked): CD36, ACY1, PC

Caption: Schematic diagram of FA and glucose metabolism in the heart. FA enter cardiomyocytes either through diffusion or transport proteins such as FA translocase (CD36) and FA transport protein (FATP). CoA synthetase (FACS) converts FA into fatty acyl CoA. Fatty acyl CoA can either be esterified into lipid intermediates such as TAG or be converted to acylcarnitine via carnitine palmitoyl transferase 1 (CPT1). A majority of the fatty acyl CoA enters the β‐oxidation pathway which eventually leads to the production of ATP. Glucose enters the cardiomyocytes through GLUT‐family transporters. Glucose is phosphorylated by hexokinase II to produce glucose‐6‐phosphate (G6P), fructose 6‐phosphate (F6P), fructose 1, 6‐bisphosphate (F‐1,6‐P), glyceraldehyde 3‐phsophate (GAP), dihydroxyacetone phosphate (DHAP), 1,3‐bisphosphoglycerate (1,3‐BPG), 3‐phosphoglycerate (3‐PG), 2‐phosphoglycerate (2‐PG), phosphoenolpyruvate (PEP). Pyruvate then enters the mitochondria via mitochondrial pyruvate carrier (MPC), where it is converted to acetyl CoA by pyruvate dehydrogenase (PDHK), (Depre et al., ) or converted to oxaloacetate (OAA) by mitochondrial pyruvate carboxylase (PC). During starvation or diabetic conditions OAA can be converted back to phosphoenolpyruvate (PEP) by mitochondrial phosphoenolpyruvate carboxykinase (PEPCK‐M). Acetyl CoA then enters the TCA cycle generating reducing equivalents and ATP (Amaral & Okonko, ; Depre et al., ; Jitrapakdee et al., ; Fillmore & Lopaschuk, ; Aerni‐Flessner et al., ; Longo et al., ; Lopaschuk et al., ; Berg et al., ).
